# LARGE1 deficiency
KEGG variant 9215v1, Homo sapiens
Type: Loss of function
Gene: LARGE1  xylosyl- and glucuronyltransferase LARGE1 isoform 1

Variations:
* mutations; OmimVar: 603590

Networks:
* O-Glycan biosynthesis (nt06013)

Diseases:
* Muscular dystrophy-dystroglycanopathy type A (H00120)
* Muscular dystrophy-dystroglycanopathy type B (H01960)

References:
* Clement E et al. Brain involvement in muscular dystrophies with defective dystroglycan glycosylation. Ann Neurol 64:573-82 (2008) doi:10.1002/ana.21482
